Relations of Homo sapiens SLC24A2 in Comparative Toxicogenomics Database, through Pathway Commons
This database curates links between chemicals and genes. Its gene-to-gene pairs are inferred by rule, often only because both genes are linked to the same chemical, so the cited papers may not show a direct effect.

SLC24A2 is affected by 4,4'-sulfonyldiphenol [PMID 31601247]; CGP 52608 [PMID 28238834]; aflatoxin B1 [PMID 27153756]; benzo[a]pyrene [PMID 22316170, 27901495, 30157460]; bisphenol A [PMID 31601247]; calcitriol [PMID 26485663]; folic acid [PMID 21867686]; fulvestrant [PMID 31601247]; iron dichloride [PMID 35984750]; pentanal [PMID 26079696]; sodium arsenite [PMID 29301061].
SLC24A2 is in a complex with RORA.